panobinostat
Type: synthetic organic, approved drug

Targets:
histone deacetylase 1 [HDAC1] (inhibitor, inhibition; pEC50 8.5; human; PMID 17868033)
histone deacetylase 2 [HDAC2] (inhibitor, inhibition; pEC50 8.5; human; PMID 17868033)
histone deacetylase 3 [HDAC3] (inhibitor, inhibition; pEC50 8.4; human; PMID 17868033)
histone deacetylase 4 [HDAC4] (inhibitor, inhibition; pEC50 7.9; human; PMID 17868033)
histone deacetylase 6 [HDAC6] (inhibitor, inhibition; pEC50 7.2; human; PMID 17868033)
histone deacetylase 7 [HDAC7] (inhibitor, inhibition; pEC50 7.8; human; PMID 17868033)
histone deacetylase 8 [HDAC8] (inhibitor, inhibition; pEC50 6.6; human; PMID 17868033)
histone deacetylase 9 [HDAC9] (inhibitor, inhibition; pEC50 8.5; human; PMID 17868033)
Plasmodium falciparum histone deacetylase 1 [HDAC1] (pIC50 8.0; plasmodium falciparum 3d7; [3H]-hypoxanthine incorporation; PMID 26199860)
Plasmodium falciparum histone deacetylase 1 [HDAC1] (pIC50 6.0; plasmodium falciparum 3d7; AlamarBlue viability assay; PMID 24434750)
Plasmodium falciparum histone deacetylase 1 (pIC50 7.5; plasmodium falciparum dd2; [3H]-hypoxanthine incorporation; PMID 26199860)
Plasmodium falciparum histone deacetylase 1 (pIC50 6.8; plasmodium falciparum dd2; AlamarBlue viability assay; PMID 24434750)
Plasmodium falciparum histone deacetylase 1 (pIC50 6.9; plasmodium falciparum hb3; AlamarBlue viability assay; PMID 24434750)
Plasmodium falciparum histone deacetylase 1 (pIC50 8.1; plasmodium knowlesi; [3H]-hypoxanthine incorporation (48h); PMID 28107750)